Curated chemical-gene interactions, Comparative Toxicogenomics Database
Organism: Rattus norvegicus

The compound results in decreased susceptibility to protein modified form:
- Agt (PMID 12649357)

The compound results in increased susceptibility to protein:
- Nppa (PMID 12649357)

Compound: sampatrilat (MeSH C111998)
